Protein: BAX (BCL2 associated X, apoptosis regulator)
Species: Homo sapiens
Database: PhosphoSitePlus regulatory sites
Protein type: Apoptosis; Membrane protein, integral; Mitochondrial; Tumor suppressor
UniProt: Q07812

Modified sites with a known effect (7):
- S60 phosphorylation: DASTKKLsECLKRIG | function: intracellular localization | PMID 17911107
- S163 phosphorylation: GGWDGLLsYFGTPTW | function: activity, induced; intracellular localization | process: apoptosis, induced | PMID 15525785; 17911107
- T167 phosphorylation: GLLSYFGtPTWQTVT | function: activity, induced; intracellular localization; phosphorylation | process: apoptosis, induced | PMID 15525785; 16709574
- T172 phosphorylation: FGTPTWQtVTIFVAG | domain TM | function: intracellular localization | process: apoptosis, induced | PMID 23907458
- T174 phosphorylation: TPTWQTVtIFVAGVL | domain TM | function: intracellular localization | process: apoptosis, induced | PMID 23907458
- S184 phosphorylation: VAGVLTAsLTIWKKM | domain TM | function: activity, induced; protein degradation; molecular association, regulation; intracellular localization; activity, inhibited | process: carcinogenesis, induced; cell growth, induced; apoptosis, inhibited | protein binding: FBXL20 (induced) | PMID 15642728; 17911107; 34587475; 35250564; 37324940
- T186 phosphorylation: GVLTASLtIWKKMG_ | domain TM | function: intracellular localization | process: apoptosis, induced | PMID 23907458
